ARPC5: pathway-derived functional interactions
Reactome functional interaction network. Organism: Homo sapiens.

- ARPC5 acts on [catalysis, same complex, shared input] ACTB, ACTG1.
- ARPC5 acts on [catalysis, same complex] ACTA1, ACTA2, ACTBL2, ACTC1, ACTG2.
- ARPC5 is acted on by [activation, same complex, shared input] ABI1, BRK1, CYFIP2, NCK1, NCKAP1, WASF2, WASL.
- ARPC5 is acted on by [activation] ABI2, GAB1, NCK2, PDGFB, PDGFRB, WASF1.
- ARPC5 is acted on by [catalysis, same complex, shared input] CDC42, MYO10.
- ARPC5 is acted on by [catalysis, same complex] HTT.
- ARPC5 is acted on by [catalysis] SH3GL3.
- ARPC5 is functionally linked, without direction, to [same complex, shared input] AAK1, ADRB2, AGFG1, AMPH, AP2A1, AP2A2, AP2B1, AP2M1, AP2S1, APOB, AREG, ARRB1, ARRB2, AVP, AVPR2, BAIAP2, BIN1, BTC, CBL, CD3D, CD3G, CD4, CFTR, CHRM2, CLTA, CLTB, CLTC, CLTCL1, CTTN, CYFIP1, DAB2, DNAJC6, DNM2, DVL2, EGF, EGFR, EPGN, EPN1, EPN2, EPS15, EPS15L1, EREG, FNBP1, FNBP1L, FZD4, GAK, GAPVD1, GRB2, HBEGF, HGS, HIP1, HIP1R, HSPA8, IGF2R, IL7R, ITSN1, KIAA0319, LDLR, LDLRAP1, LRP2, M6PR, MYH2, MYO1C, NCKAP1L, NCKIPSD, NECAP1, OCRL, PACSIN2, PICALM, RAB5A, RAC1, REPS1, REPS2, RPS27A, SCARB2, SGIP1, SH3GL2, SH3KBP1, SLC18A3, SLC2A8, SNX9, STAM, STAM2, STON2, SYNJ1, SYNJ2, SYT1, SYT2, SYT9, TF, TFRC, TGFA, TGOLN2, TRIP10, UBA52, UBB, UBC, VAMP2, VAMP3, VAMP4, VAMP7, VAMP8, VCL, WAS, WIPF1, WIPF2, WIPF3, WNT5A.
- ARPC5 is functionally linked, without direction, to [same complex] ACTR2, ACTR3, ARPC1A, ARPC1B, ARPC2, ARPC3, ARPC4.
- ARPC5 is functionally linked, without direction, to [shared input] CD247, FCGR1A, FCGR2A, FCGR3A, IGHG1, IGHG2, IGHG3, IGHG4, IGHV, IGHV1-2, IGHV1-46, IGHV1-69, IGHV2-5, IGHV2-70, IGHV3-11, IGHV3-13, IGHV3-23, IGHV3-30, IGHV3-33, IGHV3-48, IGHV3-53, IGHV3-7, IGHV3-9, IGHV4-34, IGHV4-39, IGHV4-59, IGHV7-81, IGKC, IGKV1-12, IGKV1-16, IGKV1-17, IGKV1-33, IGKV1-39, IGKV1-5, IGKV1D-12, IGKV1D-16, IGKV2-29, IGKV2-30, IGKV2D-28, IGKV2D-30, IGKV2D-40, IGKV3-11, IGKV3-15, IGKV3-20, IGKV3D-20, IGKV4-1, IGKV5-2, IGLC1, IGLC2, IGLC3, IGLC6, IGLC7, IGLV, IGLV1-40, IGLV1-44, IGLV1-47, IGLV1-51, IGLV2-11, IGLV2-14, IGLV2-23, IGLV2-8, IGLV3-1, IGLV3-19, IGLV3-21, IGLV3-25, IGLV3-27, IGLV6-57, IGLV7-43, V1-11, V1-13, V1-16, V1-20, V1-3, V1-5, V1-7, V1-9, V2-11, V2-15, V2-17, V2-19, V2-8, V3-2, V3-3, V3-4, V4-1, V4-2, V4-6, V5-1, V5-4, V5-6.